MNXR180712: acyl-CoA: diacylglycerol acyltransferase (18:1(9Z))

Reaction: (9Z)-octadecenoyl-CoA + 1,2-Diacyl-sn-glycerol (1-hexadecanoyl,2-(9Z)-octadecenoyl, 16:0/18:1(9Z)) = CoA + Triacylglycerol (16:0/18:1(9Z)/18:1(9Z))
Not balanced or not checked.
Compounds:
- (9Z)-octadecenoyl-CoA (MNXM1364155; chebi:57387), C39H64N7O17P3S, charge -4, SMILES CCCCCCCC/C=C\CCCCCCCC(=O)SCCNC(=O)CCNC(=O)[C@H](O)C(C)(C)COP(=O)([O-])OP(=O)([O-])OC[C@H]1O[C@@H](N2C=NC3=C2N=CN=C3N)[C@H](O)[C@@H]1OP(=O)([O-])[O-]
- 1,2-Diacyl-sn-glycerol (1-hexadecanoyl,2-(9Z)-octadecenoyl, 16:0/18:1(9Z)) (MNXM145574; biggM:12dgr1601819Z)
- CoA (MNXM727276; chebi:57287), C21H32N7O16P3S, charge -4, SMILES CC(C)(COP(=O)([O-])OP(=O)([O-])OC[C@H]1O[C@@H](N2C=NC3=C2N=CN=C3N)[C@H](O)[C@@H]1OP(=O)([O-])[O-])[C@@H](O)C(=O)NCCC(=O)NCCS
- Triacylglycerol (16:0/18:1(9Z)/18:1(9Z)) (MNXM728557; seedM:cpd30572)

The same reaction in each source database:
- ModelSEED rxn34808 (acyl-CoA: diacylglycerol acyltransferase (18:1(9Z)); R_ACOADAGAT1601819Z1819Z): Oleoyl-CoA + 1,2-Diacyl-sn-glycerol (1-hexadecanoyl,2-(9Z)-octadecenoyl, 16:0/18:1(9Z)) = CoA + Triacylglycerol (16:0/18:1(9Z)/18:1(9Z))
